Regulon: MntR regulon
Organism: Roseovarius nubinhibens ISM
Source: RegPrecise 3
Regulator type: Transcription factor
Regulation mode: repressor
Size: 3 genes in 2 operons
Method: comparative genomics reconstruction; positions are relative to the first gene's start codon
Biological process: Manganese homeostasis
Effector: Manganese ion, (Mn2+)
Regulator family: DtxR
Regulator locus tag: ISM_17630
Regulog: MntR - Rhodobacterales

Regulated operons:
- mntR. Site: AAAGTTAGCTTCGGCTAATAAT at -70 (score 5.4). Genes: mntR (ISM_17630): Manganese homeostasis transcriptional regulator MntR, DtxR family.
- COG2132-COG0428. Site: ATTATTAGCCGAAGCTAACTTT at -278 (score 5.4). Genes: COG2132 (ISM_17635): Putative metal oxidase; COG0428 (ISM_17640): Putative metal cation transporter.
